Organisms with evidence: Drosophila melanogaster
Source: MetaCyc
The source copy stores no step order; order and directions below are inferred from shared metabolites.

Reaction steps:
1. zeaxanthin + oxygen => (3R)-11-cis-3-hydroxyretinal + (3R)-all-trans-3-hydroxyretinal (EC 1.13.11.65)
   enzyme: zeaxanthin isomerooxygenase [Drosophila melanogaster], encoded by ninaB (CG9347), ninaB (Q9NKW9)
2. a retinoid-binding protein + (3R)-all-trans-3-hydroxyretinal => a (3R)-all-trans-3-hydroxyretinal-[retinoid-binding protein] (spontaneous)
3. a (3R)-all-trans-3-hydroxyretinal-[retinoid-binding protein] + NADPH + H+ => a (3R)-all-trans-3-hydroxyretinol-[retinoid-binding protein] + NADP+ (EC 1.1.1.-)
   enzyme: (3R)-all-trans-3-hydroxyretinal dehydrogenase [Drosophila melanogaster], encoded by Pdh (Q7KNR7)
4. a (3R)-all-trans-3-hydroxyretinol-[retinoid-binding protein] => a (3S)-all-trans-3-hydroxyretinol-[retinoid-binding protein] (EC 5.1.2.-)
   enzyme: all-trans-3-hydroxyretinol epimerase [Drosophila melanogaster], encoded by ninaG (CG6728); cofactors: FAD
5. a (3S)-all-trans-3-hydroxyretinol-[retinoid-binding protein] => a (3S)-11-cis-3-hydroxyretinol-[retinoid-binding protein] (EC 5.3.3.-)
   enzyme: (3S)-3-hydroxyretinol isomerase, gene not recorded
6. a (3S)-11-cis-3-hydroxyretinol-[retinoid-binding protein] + NADP+ => a (3S)-11-cis-3-hydroxyretinal-[retinoid-binding protein] + NADPH + H+ (EC 1.1.1.-)
   enzyme: (3S)-11cis-3-hydroxyretinol dehydrogenase [Drosophila melanogaster], encoded by rdhB (Q9VD30)
7. a retinoid-binding protein + (3R)-11-cis-3-hydroxyretinal => a (3R)-11-cis-3-hydroxyretinal-[retinoid-binding protein] (spontaneous)
   follows step 1

Genes (4): ninaB, Pdh, ninaG, rdhB

Pathway name: 11-cis-3-hydroxyretinal biosynthesis

Identifier: PWY-7043
Pathway class: Visual Cycles
Expected taxonomic range: Insecta
